MNXR169936: gallate 1-beta-glucosyltransferase

Reaction: UDP (MNXM1102128) + 1-O-(3,4-dihydroxy-benzoyl)-beta-D-glucose (MNXM745087) = 3,4-dihydroxybenzoate (MNXM1137687) + UDP-alpha-D-glucose (MNXM1364019)
Mass and charge balanced.
Compounds:
- UDP (MNXM1102128; chebi:58223), C9H11N2O12P2, charge -3, SMILES O=C1C=CN([C@@H]2O[C@H](COP(=O)([O-])OP(=O)([O-])[O-])[C@@H](O)[C@H]2O)C(=O)N1
- 1-O-(3,4-dihydroxy-benzoyl)-beta-D-glucose (MNXM745087; chebi:136876), C13H16O9, charge 0, SMILES O=C(O[C@@H]1O[C@H](CO)[C@@H](O)[C@H](O)[C@H]1O)C1=CC=C(O)C(O)=C1
- 3,4-dihydroxybenzoate (MNXM1137687; chebi:36241), C7H5O4, charge -1, SMILES O=C([O-])C1=CC(O)=C(O)C=C1
- UDP-alpha-D-glucose (MNXM1364019; chebi:58885), C15H22N2O17P2, charge -2, SMILES O=C1C=CN([C@@H]2O[C@H](COP(=O)([O-])OP(=O)([O-])O[C@H]3O[C@H](CO)[C@@H](O)[C@H](O)[C@H]3O)[C@@H](O)[C@H]2O)C(=O)N1
EC numbers: 2.4.1.136 (gallate 1-beta-glucosyltransferase)

The same reaction in each source database:
- Rhea 52844: 3,4-dihydroxybenzoate + UDP-alpha-D-glucose = 1-O-(3,4-dihydroxy-benzoyl)-beta-D-glucose + UDP
